muconic acid
Homo sapiens, Comparative Toxicogenomics Database, MeSH C005939

Interactions in context:
- [CYP2E1 protein affects the metabolism of Benzene] which affects the chemical synthesis of muconic acid (PMID 15051535)
- [EPHX1 protein affects the metabolism of Benzene] which affects the abundance of muconic acid (PMID 10511268)
- [GSTM1 protein affects the metabolism of Benzene] which affects the abundance of muconic acid (PMID 10511268)
- GSTT1 affects the abundance of muconic acid (PMID 10780264)
- NQO1 polymorphism affects the abundance of muconic acid (PMID 12798093)

Effects on cell and tissue processes:
- [Uranium affects fatty acid metabolic process] which results in increased secretion of muconic acid, in Kidney Tubules, Proximal, Epithelial Cells, Cell Line (PMID 35525329)
